Atractylodin Attenuates Dextran Sulfate Sodium-Induced Colitis by Alleviating Gut Microbiota Dysbiosis and Inhibiting Inflammatory Response Through the MAPK Pathway
Atractylodin Attenuates Dextran Sulfate Sodium-Induced Colitis by Alleviating Gut Microbiota Dysbiosis and Inhibiting Inflammatory Response Through the MAPK Pathway. Linghang Qu, et al. Front Pharmacol. 2021;12:665376. PMC8320761, F7

Atractylodin attenuates dextran sulfate sodium-induced colitis by alleviating gut microbiota dysbiosis and inhibiting inflammatory response through the MAPK pathway. The mechanism could likely be attributed to the effect of atractylodin in inhibiting the MAPK pathway; inhibiting the activation of macrophages in colon tissue; inhibiting the decrease in tight junction proteins, ZO-1, occludin, and MUC2 to protect the intestinal barrier; decreasing the abundance of harmful bacteria and increasing that of beneficial bacteria, thereby improving the overall intestinal microflora. In vitro experiments revealed that atractylodin could inhibit the MAPK pathway and macrophage activation. Atractylodin could not inhibit the transcription of TNF-α but could inhibit its translation, which might be related to its effect of inhibiting the malonylation of the GAPDH protein.
